MNXR161279: Phospholipid: diacylglycerol acyltransferase (16:1(9Z)/20:5(5Z,8Z,11Z,14Z,17Z)/18:3(6Z,9Z,12Z))

Reaction: 1,2-Diacyl-sn-glycerol(16:1(9Z)/20:5(5Z,8Z,11Z,14Z,17Z)) + Phosphatidylcholine(18:0/18:3(6Z,9Z,12Z)) = 1-18:0-2-lysophosphatidylcholine + Triacylglycerol (16:1(9Z)/20:5(5Z,8Z,11Z,14Z,17Z)/18:3(6Z,9Z,12Z))
Not balanced or not checked.
Compounds:
- 1,2-Diacyl-sn-glycerol(16:1(9Z)/20:5(5Z,8Z,11Z,14Z,17Z)) (MNXM1091529; biggM:12dgr1619Z205n3)
- Phosphatidylcholine(18:0/18:3(6Z,9Z,12Z)) (MNXM1093754; biggM:pc180183n6)
- 1-18:0-2-lysophosphatidylcholine (MNXM1091651; biggM:1agpc180)
- Triacylglycerol (16:1(9Z)/20:5(5Z,8Z,11Z,14Z,17Z)/18:3(6Z,9Z,12Z)) (MNXM1094208; biggM:tag1619Z205n3183n6)

The same reaction in each source database:
- BiGG PLDAGAT_HDE_EPA_GLNA_PC_4_c (Phospholipid: diacylglycerol acyltransferase (16:1(9Z)/20:5(5Z,8Z,11Z,14Z,17Z)/18:3(6Z,9Z,12Z))): 1-18:0-2-lysophosphatidylcholine + Triacylglycerol (16:1(9Z)/20:5(5Z,8Z,11Z,14Z,17Z)/18:3(6Z,9Z,12Z)) = 1,2-Diacyl-sn-glycerol(16:1(9Z)/20:5(5Z,8Z,11Z,14Z,17Z)) + Phosphatidylcholine(18:0/18:3(6Z,9Z,12Z))
